PYROXD1 (Homo sapiens): relations recorded in Comparative Toxicogenomics Database
This database curates links between chemicals and genes. Its gene-to-gene pairs are inferred by rule, often only because both genes are linked to the same chemical, so the cited papers may not show a direct effect.

PYROXD1 has its expression controlled by NOG [PMID 27188386].
PYROXD1 is affected by 17beta-estradiol [PMID 31614463]; 5-aza-2'-deoxycytidine [PMID 23300844]; Enterolactone [PMID 19167446]; acrolein [PMID 32699268]; acrylamide [PMID 32763439]; alpha-pinene [PMID 32699268]; aristolochic acid A [PMID 33212167]; benzo[a]pyrene [PMID 27901495]; cisplatin [PMID 23300844]; cobalt dichloride [PMID 19376846]; copper(II) sulfate [PMID 19549813]; coumestrol [PMID 19167446]; cyclosporin A [PMID 25562108, 27989131]; dorsomorphin [PMID 27188386]; ivermectin [PMID 32959892]; leflunomide [PMID 28988120]; ozone [PMID 32699268]; perfluorononanoic acid [PMID 32588087]; perfluorooctane-1-sulfonic acid [PMID 27153767]; phenylmercury acetate [PMID 26272509, 27188386]; sodium arsenite [PMID 22714537]; sunitinib [PMID 31533062]; thimerosal [PMID 27188386]; urethane [PMID 28818685]; valproic acid [PMID 25979313, 28001369, 29154799].
PYROXD1 is affected by volatile organic compound [PMID 32699268].